Organism: Clostridium tetani E88
Source: RegPrecise 3
Regulator type: RNA regulatory element
Size: 10 genes in 3 operons
Method: comparative genomics reconstruction; positions are relative to the first gene's start codon

Regulated operons:
- thiC. Element: AATAAATTTAGGGGA... at -204 (score 73.8). Genes: thiC (CTC00828): Thiamine biosynthesis protein ThiC.
- thiT. Element: AATGTAGTGCTAGGG... at -193 (score 65.1). Genes: thiT (CTC00254): Substrate-specific component ThiT of thiamin ECF transporter.
- thiW-thiD-thiM-thiE-thiF-thiG-thiH-thiE. Element: AATAAAGTTTCAGGG... at -203 (score 70.7). Genes: thiW (CTC01754): Substrate-specific component ThiW of predicted thiazole ECF transporter; thiD (CTC01753): Phosphomethylpyrimidine kinase (EC 2.7.4.7); thiM (CTC01752): Hydroxyethylthiazole kinase (EC 2.7.1.50); thiE (CTC01751): Thiamin-phosphate pyrophosphorylase (EC 2.5.1.3); thiF (CTC01750): Sulfur carrier protein adenylyltransferase ThiF; thiG (CTC01749): Thiazole biosynthesis protein ThiG; thiH (CTC01748): Thiazole biosynthesis protein ThiH; thiE (CTC01746): Thiamin-phosphate pyrophosphorylase (EC 2.5.1.3).

Regulon: TPP regulon
Biological process: Thiamine biosynthesis
Effector: Thiamine pyrophosphate
Regulator family: RF00059
Regulog: TPP - Clostridiaceae
